Riboflavin biosynthesis in Pseudomonas aeruginosa (strain LESB58)

Class: Cofactor biosynthesis

Sub-pathway: 5-amino-6-(D-ribitylamino)uracil from GTP
Step 1 of 4: GTP cyclohydrolase-2, gene ribA (PLES_09291), UniProt B7V7R1, EC 3.5.4.25
  GTP + 4 H2O = 2,5-diamino-6-hydroxy-4-(5-phosphoribosylamino)-pyrimidine + formate + 2 phosphate + 3 H(+) [RHEA:23704]
  Cofactors: Zn(2+)
  Function: Catalyzes the conversion of GTP to 2,5-diamino-6-ribosylamino-4(3H)-pyrimidinone 5'-phosphate (DARP), formate and pyrophosphate.
  Evidence for the pathway: by sequence model

Sub-pathway: riboflavin from 2-hydroxy-3-oxobutyl phosphate and 5-amino-6-(D-ribitylamino)uracil
Step 1 of 2: 6,7-dimethyl-8-ribityllumazine synthase, gene ribH (PLES_09231), UniProt B7V7Q5, EC 2.5.1.78
  (2S)-2-hydroxy-3-oxobutyl phosphate + 5-amino-6-(D-ribitylamino)uracil = 6,7-dimethyl-8-(1-D-ribityl)lumazine + phosphate + 2 H2O + H(+) [RHEA:26152]
  Evidence for the pathway: by sequence model
